A drug group

[Class]
* Cardiovascular agent
* DG01703  Cardiotonic
* DG01699  Catecholamine cardiotonic
* DG01456  Adrenergic receptor agonist
* DG01455  beta-Adrenergic receptor agonist
* DG01451  beta1-Adrenergic receptor agonist
* DG01951  Catecholamine adrenergic receptor agonist

This drug group is Dobutamine.
KEGG drug group DG00216

[Members]
* D03879  Dobutamine (USAN/INN)
* D00632  Dobutamine hydrochloride (JP19/USP)  <JP/US>
* D03880  Dobutamine lactobionate (USAN)
* D03881  Dobutamine tartrate (USAN)

[Comment]
* ATC code: C01CA07
